VTA1: pathway-derived functional interactions
Reactome functional interaction network. Organism: Homo sapiens.

VTA1 acts on [activation, catalysis] RPS27A, UBA52, UBB, UBC.
VTA1 acts on [activation] PPIA.
VTA1 acts on [catalysis, same complex, shared input] CHMP2A, CHMP2B, CHMP3, CHMP4A, CHMP4B, CHMP4C, CHMP6, CHMP7.
VTA1 is functionally linked, without direction, to [same complex, shared input] MVB12A, MVB12B, NEDD4L, PDCD6IP, TSG101, UBAP1, VPS28, VPS37A, VPS37B, VPS37C, VPS37D.
VTA1 is functionally linked, without direction, to [same complex] CHMP5, VPS4A, VPS4B.